Organism: Arabidopsis thaliana
Source: AraCyc 15.0

Reactions in order:
1. geranylgeranyl diphosphate + NADPH + H+ <=> dihydrogeranylgeranyl diphosphate + NADP+ (EC 1.3.1)
   enzyme: geranylgeranyl reductase, encoded by AT1G74470.1; evidence: experimental, PMID 9492312
2. dihydrogeranylgeranyl diphosphate + NADPH + H+ <=> tetrahydrogeranylgeranyl diphosphate + NADP+ (EC 1.3.1)
   enzyme: geranylgeranyl reductase, encoded by AT1G74470.1; evidence: experimental, PMID 9492312
3. tetrahydrogeranylgeranyl diphosphate + NADPH + H+ <=> phytyl diphosphate + NADP+ (EC 1.3.1)
   enzyme: geranylgeranyl reductase, encoded by AT1G74470.1; evidence: experimental, PMID 9492312

Genes (1): AT1G74470

This is the pathway phytyl diphosphate biosynthesis

Identifier: PWY-5063
Synonyms: phytyl pyrophosphate biosynthesis; phytyl-PP biosynthesis
Pathway class: Phytyl Diphosphate Biosynthesis
Linked pathways: phytyl diphosphate -> chlorophyll a biosynthesis I -> vitamin E biosynthesis (tocopherols) -> phylloquinol biosynthesis
Evidence: experimental
References: PMID 9492312

Summary:
General information: The phytyl chain is an essential component in the structure of the diverse group of prenyllipids such as chlorophylls, tocopherols and phylloquinone [PMID 9492312]. The phytyl chain allows for the insertion of those compounds into the hydrophobic core of membranes such as the plastid membrane of chloroplasts and etioplasts. Two date, in the case of the formation of chlorophylls, two pathways of prenylation have been considered: a) the first concerns the prenylation of chlorophyllide a with geranylgeranyl diphosphate (GGPP) to form geranylgeranyl-chlorophyllide a, this latter being then converted through several successive steps of reduction to form chlorophyll a (see chlorophyll a biosynthesis II), and b) the second first converts geranylgeranyl diphosphate to phytyl diphosphate (phyPP, this pathway), this latter compound being prenylated to chlorophyllide a to form chlorophyll a. The former route was detected in plant etioplasts [PMID 7408876], whilst the second was reported in chloroplasts (where tocopherol [PMID 7447462] and phylloquinone [PMID 7274213] also appear to be using route of prenylation using preformed phyPP). 

Enzyme information: In Arabidopsis thaliana a multifunctional enzyme was shown to be able to catalyze the multiple reduction steps in both routes: GGPP to phyPP as well as GG-chlorophyllide a to chlorophyll a [PMID 9492312].
